# ZFP36L1
Type: protein
Organism: Homo sapiens
Identifier: Q07352
Protein name: mRNA decay activator protein ZFP36L1

Curated causal relations that act on it:
AKT (protein family: AKT1, AKT2, AKT3) down-regulates ZFP36L1 by phosphorylation at Ser92 (RFRDRSFsEGGERLL).
  Evidence (PMID 15538381; Homo sapiens): Here we report that protein kinase b (pkb/akt) stabilizes are transcripts by phosphorylating brf1 at serine 92 (s92). Recombinant brf1 promoted in vitro decay of are-containing mrna (are-mrna), yet phosphorylation by pkb impaired this activity.

AKT1 (RAC-alpha serine/threonine-protein kinase) down-regulates ZFP36L1 by phosphorylation at Ser92 (RFRDRSFsEGGERLL).
  Evidence (PMID 15538381; Homo sapiens): Here we report that protein kinase b (pkb/akt) stabilizes are transcripts by phosphorylating brf1 at serine 92 (s92). Recombinant brf1 promoted in vitro decay of are-containing mrna (are-mrna), yet phosphorylation by pkb impaired this activity.

MAPKAPK2 (MAP kinase-activated protein kinase 2) down-regulates ZFP36L1 by phosphorylation at Ser203 (PRLQHSFsFAGFPSA), Ser54 (GGFPRRHsVTLPSSK), Ser92 (RFRDRSFsEGGERLL).
  Evidence (PMID 18326031; Homo sapiens): Mk2-mediated inhibition of brf1 requires phosphorylation at s54, s92, and s203. Phosphorylation of brf1 by mk2 does not appear to alter its ability to interact with ares or to associate with mrna decay enzymes. Thus, mk2 inhibits brf1-dependent amd through direct phosphorylation.

RPS6KA1 (Ribosomal protein S6 kinase alpha-1) down-regulates the activity of ZFP36L1 by phosphorylation.
  Evidence (PMID 25106868; Homo sapiens): These results indicate that RSK1 directly phosphorylates the C-terminus of ZFP36L1 downstream of ERK, and inhibits the Messenger RNA destabilization activity of ZFP36L1. These results indicate that RSK1 directly phosphorylates the C-terminus of ZFP36L1 downstream of ERK, and inhibits the mRNA destabilization activity of ZFP36L1.